Pathway figure: Multi-loop model of AD: an integrated perspective on the Wnt/GSK3B, Alpha-synuclein, and type 3 diabetes hypotheses
Paper: Multi-Loop Model of Alzheimer Disease: An Integrated Perspective on the Wnt/GSK3β, α-Synuclein, and Type 3 Diabetes Hypotheses. Nicholas G. Norwitz, et al. Front Aging Neurosci. 2019;11:184. PMC6685392, Figure 4
Automatic matches of the figure's words to Homo sapiens gene names (unchecked): GSK3B, DKK1, IDE

Caption: Multi-loop model of AD: an integrated perspective on the Wnt/GSK3β, α-synuclein, and type 3 diabetes hypotheses. (1) GSK3β, also known as Tau Kinase 1, phosphorylates tau (De Ferrari et al., ). (2) In turn, p-tau may increase GSK3β activity by inducing oxidative stress (Cente et al., ; Feng et al., ; Liu et al., ). (3) α-synuclein can also contribute to tau pathology by binding to tau’s microtubule binding domain (Jensen et al., ), recruiting GSK3β to tau, and helping to promote pathological p-tau aggregation (Gąssowska et al.’s ; Moussaud et al., ). (4) In reciprocation, tau can promote α-synuclein’s phosphorylation by GSK3β and α-synuclein aggregation (Giasson et al., ; Credle et al., ). (5) In addition to facilitating tauopathy, α-synuclein can promote Aβ production by increasing GSK3β activity (Duka et al., ) and β-secretase levels (Roberts et al., ). (6) In turn, Aβ can increase α-synuclein levels (Majd et al., ), possibly by stimulating GSK3β (Yuan et al., ). (7) Aβ can simulate GSK3β activity by inducing the expression of DKK1 and by binding to and inhibiting Frizzled (Caricasole et al., ; Magdesian et al., ). p-AICD, a by-product of Aβ production, can increase GSK3β gene expression (Chang et al., ). (8) GSK3β phosphorylates APP to enable p-AICD production and to make APP a better substrate for β-secretase (Lee et al., ; Acevedo et al., ). GSK3β overactivity and Wnt-signaling underactivity also increase β-secretase levels, further promoting the generation of Aβ (Ly et al., ; Parr et al., ). (9) GSK3β can contribute to insulin resistance by phosphorylating and inhibiting IRS1 (Lee and Kim, ). (10) In turn, insulin-AKT pathway dysfunction can contribute to an increase in GSK3β activity (Magrané et al., ; Lee et al., ). (11) Because insulin and Aβ are both IDE substrates, hyperinsulinemia prevents Aβ degradation (Qiu et al., ; Pérez et al., ; Farris et al., ; Neth and Craft, ; Folch et al., ). (12) Aβ can then further exacerbate insulin resistance by preventing insulin degradation and by binding to IRs (Pérez et al., ; Zhao et al., ; O’Neill, ). The above figure shows only mechanisms whereby these models feedback on one another and not those additional mechanisms whereby they cooperate to intensify AD pathology, such as may be the case for glucose transporter expression and synaptic activity (Chiu et al., ; Daneman et al., ; Ferreira et al., ; Purro et al., ; Marzo et al., ).
